MNXR136444: rbs_122

Reaction: acyl-ACP(n) (MNXM10581) + Malonyl-acyl-carrierprotein- (MNXM731940) = beta-keto-acyl-ACP(n+2) (MNXM10809) + CO2 (MNXM13) + ACP (MNXM740696)
Not balanced or not checked.

The same reaction in each source database:
- ModelSEED rxn11050 (rbs_122): Malonyl-acyl-carrierprotein- + acyl-ACP(n) = CO2 + ACP + beta-keto-acyl-ACP(n+2)
